A biochemical reaction

Equation:
Methanophenazine + Hydrogen <=> Dihydromethanophenazine

Compounds:
  Hydrogen (C00282, H2)
  Methanophenazine (C11903, C37H50N2O)
  Dihydromethanophenazine (C11904, C37H52N2O)

Substrate-product pairs:
  Methanophenazine / Dihydromethanophenazine (RC02502)

The reaction described above: hydrogen:2-(2,3-dihydropentaprenyloxy)phenazine oxidoreductase
KEGG reaction R09095

Enzymes:
  Methanosarcina-phenazine hydrogenase (EC 1.12.98.3)
  (EC 1.12.2.-)

Orthologs:
  methanophenazine hydrogenase, large subunit (vhoA, vhtA, K14068)
  methanophenazine hydrogenase, cytochrome b subunit (vhoC, vhtC, K14069)
  methanophenazine hydrogenase (vhoG, vhtG, K14070)

Comment:
  methanophenazine hydrogenase

Cross-references:
  RHEA: 24439
